Relations of Homo sapiens MIR1268A in Comparative Toxicogenomics Database, through Pathway Commons

MIR1268A is affected by (-)-citrinin [PMID 30428381]; Aflatoxin B2 alpha [PMID 30157460]; Licochalcone B [PMID 33647349]; aflatoxin B1 [PMID 30157460]; amphotericin B [PMID 28534445]; arecoline [PMID 21750350]; benzo[a]pyrene [PMID 30157460]; benzo[e]pyrene [PMID 30157460]; biphenyl-4-amine [PMID 24857880]; butanal [PMID 26079696]; chromium(6+) [PMID 35101437]; methapyrilene [PMID 30157460]; ochratoxin A [PMID 30428381]; paracetamol [PMID 29067470]; propanal [PMID 26079696]; sodium arsenite [PMID 29207610].